Cellular metabolic pathway involving GOT1
The role of GOT1 in cancer metabolism. Huan Peng, et al. Front Oncol. 2024;14(NA). PMC11703747, F2

Cellular metabolic pathway involving GOT1. The expression of GOT1 is regulated by HIF-1α and ETC, which affects Asp synthesis and nucleotide production in cancer cells. Mutant KRAS and ziprasidone regulate the expression of GOT1, which influence NADPH production, oxidative stress, and Gln metabolism. GOT1 participates in glycolysis upon glucose deprivation. GOT1 participates in epigenetic regulation through lysine acetylation and deacetylation. GOT1 is involved in hematopoietic stem cell and T cell function, as well as T cell, macrophage, and adipocyte differentiation

Automatic matches of the figure's words to Homo sapiens gene names (unchecked): HIF1A, KRAS, GOT1, SIRT1, FOXP3
